MNXR142959: 2-3-dihydroxybenzoylserine trimer-Fe-III Exchange

Reaction: 2-3-dihydroxybenzoylserine trimer-Fe-III [side 1] = 2-3-dihydroxybenzoylserine trimer-Fe-III [side 2]
Mass and charge balanced. Transport between compartments.
Compounds:
- 2-3-dihydroxybenzoylserine trimer-Fe-III (MNXM146250; biggM:fe3dhbzs3)

The same reaction in each source database:
- BiGG EX_fe3dhbzs3_e (2-3-dihydroxybenzoylserine trimer-Fe-III Exchange): 2-3-dihydroxybenzoylserine trimer-Fe-III [model boundary] = 2-3-dihydroxybenzoylserine trimer-Fe-III [extracellular]
